Simplified TGFB signaling
Immunomodulatory effects of transforming growth factor-β in the liver. Hans-Theo Schon, et al. Hepatobiliary Surg Nutr. 2014 Dec;3(6):386-406. PMC4273109, F1

Simplified TGF-β signaling. (A) The classical TGF-β signaling cascade is formed by different types of surface receptors (TβRI, TβRII), receptor-associated R-Smads (Smad2, Smad3) and common Smad (Smad4); (B) upon binding of TGF-β to TβRII, a TβRI is recruited that becomes transphosphorylated by TβRII. The R-Smads become phosphorylated, dissociate from the receptors and interact with Smad4. The R-Smad/co-Smad complex translocates into the nucleus and drives activation or repression of specific Smad-sensitive target genes; (C) simultaneous to the intermediation of the signal, an inhibitory I-Smad (Smad7) is transcriptionally induced by TGF-β. This I-Smad predicts a negative feedback inhibition loop that associates with activated TβRI thereby blocking further R-Smad phosphorylation and TGF-β signaling. Beside this simple pathway, TGF-β mediates signals via many other signaling cascades. In addition, TGF-β activity in various TGF-β sensitive cells is modulated by many other factors that can bind to TGF-β or enhance or blunt its activity. For details see text. TGF-β, transforming growth factor-β.

Text mining of the figure suggests these Homo sapiens genes: TGFB3, TGFB1, TGFB2, TGFBR2, TGFBR1
